MNXR115365: beta-mannosidase

Reaction: a non glycosylated sugar acceptor (MNXM147023) + beta-D-mannose (MNXM731842) = a beta-D-mannoside (MNXM736148) + H2O (WATER)
Not balanced or not checked.
Compounds:
- a non glycosylated sugar acceptor (MNXM147023; metacycM:Non-Glycosylated-sugar-Acceptors), H4O*, charge 0, SMILES [H]O[*]([H])([H])[H]
- beta-D-mannose (MNXM731842; chebi:28563), C6H12O6, charge 0, SMILES OC[C@H]1O[C@@H](O)[C@@H](O)[C@@H](O)[C@@H]1O
- a beta-D-mannoside (MNXM736148; metacycM:Beta-D-Mannosides), C6H11O6*, charge 0, SMILES [*]O[C@@H]1O[C@H](CO)[C@@H](O)[C@H](O)[C@@H]1O
- H2O (WATER; mnx:WATER), H2O, charge 0, SMILES [H]O[H]
EC numbers: 3.2.1.25 (beta-mannosidase)

The same reaction in each source database:
- MetaCyc 3.2.1.25-RXN: a beta-D-mannoside + H2O => beta-D-mannopyranose + a non glycosylated sugar acceptor
